Nur regulon
Streptomyces coelicolor A3(2), RegPrecise 3

Biological process: Nickel homeostasis
Effector: Nickel ion, (Ni2+)
Regulator family: FUR
Regulator locus tag: SCO4180
Regulog: Nur - Streptomycetaceae
Regulator type: Transcription factor
Size: 9 genes in 3 operons
Method: comparative genomics reconstruction; positions are relative to the first gene's start codon

Regulated operons:
Operon nikMN-nikiQ-nikO
  Site: CTTGCGAACGAGTTGCAAC at -38 (score 5.5)
  nikMN (SCO3159): Substrate-specific component NikM of nickel ECF transporter / Additional substrate-specific component NikN of nickel ECF transporter
  nikiQ (SCO3160): Transmembrane component NikQ of energizing module of nickel ECF transporter
  nikO (SCO3161): ATPase component NikO of energizing module of nickel ECF transporter
Operon nikA-nikB-nikC-nikD-nikE
  Site: ATTGCGAGTGATGTGCAAT at -51 (score 5.5)
  nikA (SCO6451): Nickel ABC transporter, periplasmic nickel-binding protein nikA2 (TC 3.A.1.5.3)
  nikB (SCO6452): Nickel ABC transporter, inner membrane component nikB
  nikC (SCO6453): Nickel ABC transporter, inner membrane component nikC
  nikD (SCO6454): Nickel ABC transporter, ATP-binding protein component nikD
  nikE (SCO6455): Nickel ABC transporter, ATP-binding protein component nikE
Operon sodF
  Site: GTTGCAAGGCTTTTGCAAT at -41 (score 5.8)
  sodF (SCO2633): Superoxide dismutase [Fe-Zn] (EC 1.15.1.1), nickel-independent isozyme
